CCDC107 (Homo sapiens): relations recorded in Comparative Toxicogenomics Database
Pathway Commons computed the links between genes from records about chemicals. Many just mean that two genes share a chemical or a treatment in the cited papers.

CCDC107 has its expression controlled by INS [PMID 28628672].
CCDC107 is affected by (+)-catechin [PMID 24763279]; 3-isobutyl-1-methyl-7H-xanthine [PMID 28628672]; 4,4'-sulfonyldiphenol [PMID 28628672]; Lactic Acid [PMID 30851411]; bisphenol A [PMID 28628672]; cadmium atom [PMID 35301059]; cisplatin [PMID 27392435]; copper(II) sulfate [PMID 19549813]; dexamethasone [PMID 25047013, 28628672]; diazinon [PMID 22964155]; indometacin [PMID 28628672]; perfluorononanoic acid [PMID 32588087]; sunitinib [PMID 31533062]; valproic acid [PMID 25979313].